Castration-Adapted Prostate Cancer: Targeting Androgen Metabolic Pathways in Recurrent Disease
Castration-Adapted Prostate Cancer: Targeting Androgen Metabolic Pathways in Recurrent Disease. Elahe A Mostaghel, et al. Urol Oncol. ;27(3):251-257. PMC2705999, Figure 3

The classical pathway (solid gray arrow) involves the conversion of C21 precursors (pregnenolone and progesterone) to the C19 adrenal androgens DHEA and androstenedione (AED) by the hydroxylase and lyase activity of CYP17A1. Adrenal androgens present in the circulation (including the sulfated form of DHEA, DHEA-S), enter the prostate gland and may be converted to testosterone through a cascade of enzymatic steps modulated by the HSD3B, HSD17B and AKR1C enzymes. Testosterone is subsequently reduced to the potent androgen DHT by members of the SRD5A family. The ‘backdoor’ pathway to DHT formation (short gray arrows) involves the enzymatic conversion of C21 precursors by SRD5A and the reductive 3a-HSD activity of AKR1C family members, with the subsequent metabolism to C19 androgens via the CYP17A lyase activity, followed by conversion to DHT through interactions with HSD17B3 and an oxidative 3a-HSD enzyme.

Automatic matches of the figure's words to Homo sapiens gene names (unchecked): STS, CYP11A1, AKR1C3, CYP17A1, AKR1C1, UGT2B15, UGT2B17, CYP7B1
